Pathway: dUMP biosynthesis
Organism: Acidiphilium cryptum (strain JF-5)

Class: Pyrimidine metabolism

Sub-pathway: dUMP from dCTP (dUTP route)
Step 1 of 2: dCTP deaminase, gene dcd (Acry_1507), UniProt A5FYN3, EC 3.5.4.13
  dCTP + H2O + H(+) = dUTP + NH4(+) [RHEA:22680]
  Function: Catalyzes the deamination of dCTP to dUTP.
  Evidence for the pathway: by sequence model
Step 2 of 2: Deoxyuridine 5'-triphosphate nucleotidohydrolase, gene dut (Acry_1726), UniProt A5FZ98, EC 3.6.1.23
  dUTP + H2O = dUMP + diphosphate + H(+) [RHEA:10248]
  Cofactors: Mg(2+)
  Function: This enzyme is involved in nucleotide metabolism: it produces dUMP, the immediate precursor of thymidine nucleotides and it decreases the intracellular concentration of dUTP so that uracil cannot be incorporated into DNA.
  Evidence for the pathway: by sequence model
